# rme-2
Organism: Caenorhabditis elegans

Ligands in cell-cell communication lists:
- vit-2 (Vitellogenin-2): listed by Armingol 2022; Receptor-Mediated-Endocytosis; secreted; rme-2 ligand to LDL receptor; literature supported